IL1B: innate immunity interactions
Curated in InnateDB. Organism: Homo sapiens.

- Cleavage reaction involving CASP1 and IL1B (protein cleavage; CASP1 as enzyme, IL1B as enzyme target). protease assay, PMID 19439663
- Cleavage reaction involving IL1B and CASP1 (cleavage; CASP1 as enzyme, IL1B as enzyme target). protease assay, PMID 9121587
- Cleavage reaction involving IL1B and Gzma (protein cleavage; Gzma as enzyme, IL1B as enzyme target). protease assay, PMID 7722467
- Complex of 3 interactors (physical association). x-ray crystallography, PMID 20802483; surface plasmon resonance, PMID 20802483
- Complex of 3 interactors (physical association; IL1B dna). electrophoretic mobility supershift assay, monocyte, histiocytic lymphoma cell, PMID 8021507
- Complex of 6 interactors (physical association). fluorescence microscopy, monocyte, peripheral blood, PMID 24803432
- HMGB1 interacts with IL1B (physical association). anti tag coimmunoprecipitation, epithelial cell, breast adenocarcinoma cell line, PMID 18250463
- HMGB1 physically interacts with IL1B (physical interaction). coimmunoprecipitation, PMID 18250463
- IL1B interacts with CEBPB (physical association; IL1B dna). chromatin immunoprecipitation assays, monocyte, peripheral blood, PMID 17386941; unspecified method, PMID 7935442; unspecified method, PMID 9376596; unspecified method, PMID 15561713
- IL1B interacts with STAT1 (physical association; IL1B dna). chromatin immunoprecipitation assays, monocyte, peripheral blood, PMID 17386941
- IL1B physically interacts with ALPP (physical interaction; IL1B dna). affinity chromatography technology, PMID 9099704
- IL1B physically interacts with CEBPB (physical interaction). chromatin immunoprecipitation assays, monocyte, monocytic leukemia cell, PMID 16439360; chromatin immunoprecipitation assays, erythroblast, erythroleukemia cell line, PMID 17283046
- IL1B physically interacts with JUN (physical interaction). chromatin immunoprecipitation assays, erythroblast, erythroleukemia cell line, PMID 17283046; chromatin immunoprecipitation assays, monocyte, monocytic leukemia cell line, PMID 18566416
- IL1B physically interacts with NLRP7 (physical interaction). anti tag coimmunoprecipitation, embryonic kidney cell line, PMID 15817483
- IL1B physically interacts with TBP (physical interaction). chromatin immunoprecipitation assays, monocyte, monocytic leukemia cell line, PMID 18566416
- IL1R1 physically interacts with IL1B (physical interaction). chromatography technology, PMID 8142597; x-ray crystallography, PMID 9062193; pull down, PMID 7878046
- IL1R2 interacts with IL1B (physical association). protein cross-linking with a bifunctional reagent, PMID 7878046
- IL1R2 physically interacts with IL1B (physical interaction; IL1B dna). competition binding, PMID 1833184
- IRF4 interacts with IL1B (physical association; IL1B dna). chromatin immunoprecipitation assays, monocyte, peripheral blood, PMID 12676954
- IRF4 physically interacts with IL1B (physical interaction; IL1B dna). chromatin immunoprecipitation assays, monocyte, monocytic leukemia cell line, PMID 18566416
- IRF8 interacts with IL1B (physical association; IL1B dna). chromatin immunoprecipitation assays, monocyte, peripheral blood, PMID 17386941
- IRF8 physically interacts with IL1B (physical interaction; IL1B dna). chromatin immunoprecipitation assays, monocyte, monocytic leukemia cell line, PMID 18566416
- NCOR1 interacts with IL1B (physical association; IL1B dna). chromatin immunoprecipitation assays, monocyte, peripheral blood, PMID 19864602
- NFKB1 physically interacts with IL1B (physical interaction). chromatin immunoprecipitation assays, monocyte, peripheral blood, PMID 15972680
- NLRP10 physically interacts with IL1B (physical interaction). anti tag coimmunoprecipitation, embryonic kidney cell line, PMID 15096476
- REL interacts with IL1B (physical association; IL1B dna). chromatin immunoprecipitation assays, dendritic cell, bone marrow, PMID 19122653
- RELA physically interacts with IL1B (physical interaction). chromatin immunoprecipitation assays, monocyte, peripheral blood, PMID 15972680
- RELB interacts with IL1B (physical association; IL1B dna). chromatin immunoprecipitation assays, dendritic cell, bone marrow, PMID 19122653
- SPI1 interacts with IL1B (physical association; IL1B dna). chromatin immunoprecipitation assays, monocyte, peripheral blood, PMID 17386941; unspecified method, PMID 9376596; unspecified method, PMID 7799967
- SPI1 interacts with IL1B (transcriptional regulation; IL1B dna). electrophoretic mobility supershift assay, monocyte, histiocytic lymphoma cell, PMID 7799967
- SPI1 physically interacts with IL1B (physical interaction). chromatin immunoprecipitation assays, monocyte, monocytic leukemia cell, PMID 16439360; chromatin immunoprecipitation assays, erythroblast, erythroleukemia cell line, PMID 17283046
- SSRP1 physically interacts with IL1B (physical interaction). chromatin immunoprecipitation assays, monocyte, monocytic leukemia cell line, PMID 18566416
- STAT3 interacts with IL1B (physical association; IL1B dna). chromatin immunoprecipitation assays, monocyte, peripheral blood, PMID 17386941
- TRIM16L physically interacts with IL1B (physical interaction). two hybrid, PMID 16575408; anti tag coimmunoprecipitation, fibroblast, kidney cell line, PMID 16575408; coimmunoprecipitation, monocyte, histiocytic lymphoma cell, PMID 16575408
- UMOD physically interacts with IL1B (physical interaction; IL1B dna). affinity chromatography technology, PMID 9099704